# BLMH
Organism: Homo sapiens

Complexes listed under this subunit:
- BLMH x3 [PDB; PDB:7v5l, PDB:1cb5, PDB:2cb5]